Text mining of the figure suggests these Homo sapiens genes: GLI1, RRM1, TWIST1

Caption: Sclareolide pathway enhances gemcitabine-induced gemcitabine-resistant human pancreatic cancer cell death. HPCCs became GR-HPCCs due to the activation of NICD and Gli1. Inhibition of hENT1 and activation of RRM1 contributed to gemcitabine resistance. NICD and Gli1 can activated TWIST1 and Slug, which contributed to EMT. Sclareolide inhibited these alterations. GR-HPCCs, gemcitabine-resistant human pancreatic cancer cells; NICDl, NOTCH1 intracellular cytoplasmic domain; Gli1, glioma-associated oncogene 1; hENT1, human equilibrative nucleoside transporter 1; RRM1, ribonucleoside diphosphate reductase 1; EMT, epithelial to mesenchymal transition.
Paper: Sclareolide enhances gemcitabine-induced cell death through mediating the NICD and Gli1 pathways in gemcitabine-resistant human pancreatic cancer. Sheng Chen, et al. Mol Med Rep. 2017 Apr;15(4):1461-1470. PMC5365005, F6
Pathway figure: Sclareolide pathway enhances gemcitabine-induced gemcitabine-resistant human pancreatic cancer cell death
